# 26S proteasome complex
Organism: Saccharomyces cerevisiae S288C
Complex Portal accession: CPX-2262
Also called: Proteasome Activator
Assembly: 33-mer heteromer

Multi-enzyme complex that functions as the primary degradation machinery for the selective turnover of surplus or damaged proteins within the cell. Proteins targeted for degradation are covalently labeled with polyubiquitin chains which are recognized and removed by the proteasome. The core contains the protease active sites (chymotrypsin-like, trypsin-like and peptidylglutamyl-peptide hydrolyzing) that perform the proteolysis reactions in an internal chamber. The regulatory particles act as a discriminating gateway for potential substrates. The base drives the mechanical substrate unfolding and translocation of the unstructured polypeptides into the degradation chamber of the core peptidase. The lid contains the deubiquitinating enzyme (DUB) RPN11 that cleaves polyubiquitin chains from targeted substrates as an essential step in proteasomal substrate processing.

Properties: The 26S proteasome consists of one 20S core particle and two 19S regulatory particles (RPs). The 20S proteasome core is composed of 28 subunits that are arranged in four stacked rings, resulting in a barrel-shaped structure. The two outer rings of the core are each formed by seven alpha subunits, and the two central rings are each formed by seven beta subunits. The RP is divided into the lid and base assembly intermediates. The lid comprises nine RPN subunits (RPN3/5/6/7/8/9/11/12/SEM1) and the base comprises three RPN subunits (RPN1/2/13) and six AAA+ ATPases (RPT1-6) which form a heterohexameric ring. RPN10, which consists of an N-terminal von Willebrand factor A domain and multiple C-terminal ubiquitin-interacting motifs (UIM), connects the lid and the base. Molecular weight 2.5 MDa

Gene Ontology: proteasome complex (GO:0000502); proteasome-mediated ubiquitin-dependent protein catabolic process (GO:0043161); threonine-type endopeptidase activity (GO:0004298); thiol-dependent ubiquitin-specific protease activity (GO:0004843); ATPase activity (GO:0016887)

Components:
RPN13 (26S proteasome regulatory subunit RPN13, UniProt O13563), 1 copy
SEM1 (26S proteasome complex subunit SEM1, UniProt O94742), 1 copy
PRE10 (Probable proteasome subunit alpha type-7, UniProt P21242), 1 copy
SCL1 (Proteasome subunit alpha type-1, UniProt P21243), 1 copy
PRE1 (Proteasome subunit beta type-4, UniProt P22141), 1 copy
PRE9 (Proteasome subunit alpha type-3, UniProt P23638), 1 copy
PRE8 (Proteasome subunit alpha type-2, UniProt P23639), 1 copy
PRE7 (Proteasome subunit beta type-6, UniProt P23724), 1 copy
PUP1 (Proteasome subunit beta type-2, UniProt P25043), 1 copy
PUP3 (Proteasome subunit beta type-3, UniProt P25451), 1 copy
PRE2 (Proteasome subunit beta type-5, UniProt P30656), 1 copy
PRE4 (Proteasome subunit beta type-7, UniProt P30657), 1 copy
PUP2 (Proteasome subunit alpha type-5, UniProt P32379), 1 copy
RPN12 (26S proteasome regulatory subunit RPN12, UniProt P32496), 1 copy
RPN2 (26S proteasome regulatory subunit RPN2, UniProt P32565), 1 copy
RPT5 (26S proteasome regulatory subunit 6A, UniProt P33297), 1 copy
RPT3 (26S proteasome regulatory subunit 6B homolog, UniProt P33298), 1 copy
RPT1 (26S proteasome regulatory subunit 7 homolog, UniProt P33299), 1 copy
PRE3 (Proteasome subunit beta type-1, UniProt P38624), 1 copy
RPN1 (26S proteasome regulatory subunit RPN1, UniProt P38764), 1 copy
RPN10 (26S proteasome regulatory subunit RPN10, UniProt P38886), 1 copy
RPN3 (26S proteasome regulatory subunit RPN3, UniProt P40016), 1 copy
PRE5 (Proteasome subunit alpha type-6, UniProt P40302), 1 copy
PRE6 (Proteasome subunit alpha type-4, UniProt P40303), 1 copy
RPT2 (26S proteasome regulatory subunit 4 homolog, UniProt P40327), 1 copy
RPN11 (Ubiquitin C-terminal hydrolase RPN11, UniProt P43588), 1 copy
RPT4 (26S proteasome subunit RPT4, UniProt P53549), 1 copy
RPT6 (26S proteasome regulatory subunit 8 homolog, UniProt Q01939), 1 copy
RPN9 (26S proteasome regulatory subunit RPN9, UniProt Q04062), 1 copy
RPN7 (26S proteasome regulatory subunit RPN7, UniProt Q06103), 1 copy
RPN8 (26S proteasome regulatory subunit RPN8, UniProt Q08723), 1 copy
RPN5 (26S proteasome regulatory subunit RPN5, UniProt Q12250), 1 copy
RPN6 (26S proteasome regulatory subunit RPN6, UniProt Q12377), 1 copy

EC: 3.4.25.1, 3.4.19.12
PDB structures: 2f16, 2gpl, 2zcy, 3hye, 1g0u, 3bdm, 3dy3, 3dy4, 3gpw, 3gpt, 1z7q, 3e47, 3d29, 1jd2, 2fak, 4v7o, 1g65, 1ryp, 3gpj, 4cr4, 4cr3, 3JCK, 3JCO, 3JCP, 4cr2
EMDB maps: 2596, 2595, 2594
Evidence: physical interaction evidence used in manual assertion (ECO:0000353)
References: PMID 26643069